Biosynthesis of bromoalterochromide A in Pseudoalteromonas piscicida JCM 20779

Organism: Pseudoalteromonas piscicida JCM 20779 (NCBI taxon 1279016)
Biosynthetic class: NRPS, Type I (release by macrolactamization); PKS; other, aminocoumarin
Locus: NZ_AHCC01000002.1, positions 204471-238338. Evidence linking the locus to the compound: Knock-out studies; Heterologous expression; Gene expression correlated with compound production
Annotation: completeness complete, quality questionable.

Compounds
- bromoalterochromide A: C38H50BrN7O10, 843.2803 Da; SMILES O=C([C@H](CC(N)=O)NC1=O)N[C@H](CC(N)=O)C(N[C@H]([C@@H](C)CC)C(O[C@H](C)[C@H](C(N[C@@H]1C(C)C)=O)NC(/C=C/C=C/C=C/C=C/C2=CC=C(O)C(Br)=C2)=O)=O)=O

Genes, in cluster order
- PpisJ2_010100002366 (WP_010369397.1; 539 aa, + strand): aromatic amino acid ammonia-lyase
- PpisJ2_010100002371 (WP_010369398.1; 97 aa, + strand): phosphopantetheine-binding protein. predicted role: biosynthetic, additional; domain order PP-binding
- PpisJ2_010100002376 (WP_010369400.1; 498 aa, + strand): AMP-binding protein. predicted role: biosynthetic, additional; domain order AMP-binding
- PpisJ2_010100002381 (WP_010369404.1; 727 aa, + strand): beta-ketoacyl-[acyl-carrier-protein] synthase family protein. predicted role: biosynthetic; domain order PKS_KS(Iterative-KS)
- PpisJ2_010100002386 (WP_010369407.1; 255 aa, + strand): ABC transporter ATP-binding protein. predicted role: transport
- PpisJ2_010100002391 (WP_010369409.1; 371 aa, + strand): ABC transporter permease. predicted role: transport
- PpisJ2_010100002396 (WP_010369411.1; 132 aa, + strand): 3-hydroxyacyl-ACP dehydratase FabZ. predicted role: biosynthetic, additional; EC 4.2.1.59
- PpisJ2_010100002401 (WP_010369414.1; 243 aa, + strand): SDR family oxidoreductase. predicted role: biosynthetic, additional; domain order PKS_KR
- PpisJ2_010100002406 (WP_010369417.1; 235 aa, + strand): hypothetical protein
- PpisJ2_010100002411 (WP_010369421.1; 251 aa, + strand): alpha/beta fold hydrolase. predicted role: biosynthetic, additional; domain order Thioesterase
- PpisJ2_010100002416 (WP_010369425.1; 1517 aa, + strand): non-ribosomal peptide synthetase. predicted role: biosynthetic; domain order Condensation_LCL - AMP-binding - PCP - Epimerization
- PpisJ2_010100002421 (WP_010369428.1; 2615 aa, + strand): non-ribosomal peptide synthetase. predicted role: biosynthetic; domain order Condensation_DCL - AMP-binding - PCP - Epimerization - TIGR01720 - Condensation_DCL - AMP-binding - PCP
- PpisJ2_010100002426 (WP_010369430.1; 3280 aa, + strand): non-ribosomal peptide synthetase. predicted role: biosynthetic; domain order Condensation_LCL - AMP-binding - PCP - Epimerization - Condensation_DCL - AMP-binding - PCP - Epimerization
- PpisJ2_010100002431 (WP_010369433.1; 412 aa, + strand): tryptophan 7-halogenase. predicted role: biosynthetic, additional; domains Trp_halogenase

Assembly line
Module A0 on PpisJ2_010100002376 (NRPS type1): adenylation selecting coumaric acid
Module B1 on PpisJ2_010100002416 (NRPS type1): condensation (LCL) - adenylation selecting threonine [Structure-based inference [doi:10.1021/sb500280q]] - epimerase
Module B2 on PpisJ2_010100002421 (NRPS type1): condensation (DCL) - adenylation selecting valine [Sequence-based prediction] - epimerase
Module B3 on PpisJ2_010100002421 (NRPS type1): condensation (DCL) - adenylation selecting asparagine [Sequence-based prediction]
Module B4 on PpisJ2_010100002426 (NRPS type1): condensation (LCL) - adenylation selecting asparagine [Sequence-based prediction] - epimerase
Module B5 on PpisJ2_010100002426 (NRPS type1): condensation (DCL) - adenylation selecting isoleucine [Sequence-based prediction] - epimerase
Module A1 on PpisJ2_010100002381 (PKS trans at): ketosynthase. iterative

References: PMID 23798442, PMID 25140825, doi:10.1021/sb500280q